Gene cluster studied by experiment.
Organism: Roseburia hominis A2-183
Genome: NC_015977.1, 2480616-2500030
Loci: RHOM_RS11115-RHOM_RS11180 (RHOM_11420-RHOM_11485)
Evidence: RT-qPCR, high-performance anion-exchange chromatography
PMID: 36557749

Genes in order:

RHOM_RS11115, 1-1305 (-): CAZyme, GH3
RHOM_RS11120, 1389-3704 (-): CAZyme, GH1
RHOM_RS11125, 3818-4981 (-): CAZyme, CE17 + CBM35inCE17
RHOM_RS11130, 5022-6077 (-): CAZyme, CE2
RHOM_RS11135, 6222-7244 (-): CAZyme, GH130_2
RHOM_RS11140, 7299-8474 (-): CAZyme, GH130_1
RHOM_RS11145, 8487-9719 (-): AGE family epimerase/isomerase
RHOM_RS17790, 9742-10596 (-): transporter, TC 3.A.1.1.18
RHOM_RS17795, 10597-11643 (-): transporter, TC 3.A.1.1.20
RHOM_RS11160, 11735-13186 (-): signal transduction protein, SBP_bac_1
RHOM_RS16565, 13486-14436 (+): transcription factor, HTH_AraC,DBD-SUPERFAMILY + 0036286,DBD-SUPERFAMILY + 0035607
RHOM_RS11170, 14433-15464 (-): transcription factor, LacI,DBD-SUPERFAMILY + 0036955
RHOM_RS11175, 15480-17684 (-): CAZyme, GH36
RHOM_RS11180, 17700-19415 (-): phospho-sugar mutase

Together, these records describe beta-mannan degradation locus of Roseburia hominis A2-183 (PUL0699).